Regulon: sigL regulon
Organism: Mycobacterium tuberculosis H37Rv
Source: Abasy Atlas
Regulator gene: ECF RNA polymerase sigma factor SigL

Activated targets (4):
- sigB, RNA polymerase sigma factor SigB: strong evidence
- sigK, ECF RNA polymerase sigma factor SigK: strong evidence
- sigL, ECF RNA polymerase sigma factor SigL: strong evidence
- sigH, ECF RNA polymerase sigma factor SigH: strong evidence

Targets with no stated sign (8):
- Rv0991c, hypothetical protein: weak evidence
- Rv2204c, hypothetical protein: weak evidence
- Rv2205c, hypothetical protein: weak evidence
- trxB1, thioredoxin: weak evidence
- papA4, polyketide synthase associated protein PapA: weak evidence
- pepN, aminopeptidase PepN: weak evidence
- cysA1, sulfate ABC transporter ATP-binding protein CysA: weak evidence
- Rv2466c, hypothetical protein: weak evidence
